Protein-Nomega-(ADP-D-ribosyl)-L-arginine (cpd14733) in ModelSEED biochemistry

formula C22H33N10O15P2R2, charge -1, mass 741.0; SMILES *NC(=O)[C@H](CCC[NH+]=C(N)N[C@H]1O[C@H](COP(=O)([O-])OP(=O)([O-])OC[C@H]2O[C@@H](n3cnc4c(N)ncnc43)[C@H](O)[C@@H]2O)[C@@H](O)[C@H]1O)NC(*)=O

Synonyms: Nomega-(ADP-D-ribosyl)-protein-L-arginine; Protein-omega-N-(ADP-D-ribosyl)-L-arginine

KEGG C16011

Formed in:
- NAD + L-Arginyl-protein <=> H+ + Nicotinamide + Protein-Nomega-(ADP-D-ribosyl)-L-arginine (rxn14162, EC 2.4.2.31)
Consumed in:
- H2O + Protein-Nomega-(ADP-D-ribosyl)-L-arginine <=> ADPribose + L-Arginyl-protein (rxn07443, EC 3.2.2.19)